MNXR114074: 4-hydroxybutanoate:CoA ligase (ADP-forming)

Reaction: 4-hydroxybutanoyl-CoA (MNXM2334) + ADP (MNXM40333) + phosphate (MNXM9) = ATP (MNXM3) + CoA (MNXM727276) + 4-hydroxybutanoate (MNXM728793)
Mass and charge balanced.
Compounds:
- 4-hydroxybutanoyl-CoA (MNXM2334; chebi:58574), C25H38N7O18P3S, charge -4, SMILES CC(C)(COP(=O)([O-])OP(=O)([O-])OC[C@H]1O[C@@H](N2C=NC3=C2N=CN=C3N)[C@H](O)[C@@H]1OP(=O)([O-])[O-])[C@@H](O)C(=O)NCCC(=O)NCCSC(=O)CCCO
- ADP (MNXM40333; chebi:456216), C10H12N5O10P2, charge -3, SMILES NC1=NC=NC2=C1N=CN2[C@@H]1O[C@H](COP(=O)([O-])OP(=O)([O-])[O-])[C@@H](O)[C@H]1O
- phosphate (MNXM9; chebi:43474), HO4P, charge -2, SMILES [H]OP(=O)([O-])[O-]
- ATP (MNXM3; chebi:30616), C10H12N5O13P3, charge -4, SMILES NC1=NC=NC2=C1N=CN2[C@@H]1O[C@H](COP(=O)([O-])OP(=O)([O-])OP(=O)([O-])[O-])[C@@H](O)[C@H]1O
- CoA (MNXM727276; chebi:57287), C21H32N7O16P3S, charge -4, SMILES CC(C)(COP(=O)([O-])OP(=O)([O-])OC[C@H]1O[C@@H](N2C=NC3=C2N=CN=C3N)[C@H](O)[C@@H]1OP(=O)([O-])[O-])[C@@H](O)C(=O)NCCC(=O)NCCS
- 4-hydroxybutanoate (MNXM728793; chebi:16724), C4H7O3, charge -1, SMILES O=C([O-])CCCO
EC numbers: 6.2.1.56 (4-hydroxybutyrate--CoA ligase (ADP-forming)); 6.2.1.x

The same reaction in each source database:
- KEGG R10758 (4-hydroxybutanoate:CoA ligase (ADP-forming)): 4-Hydroxybutanoic acid + ATP + CoA <=> 4-Hydroxybutyryl-CoA + ADP + Orthophosphate
- MetaCyc RXN-18387: 4-hydroxybutanoate + ATP + coenzyme A => 4-hydroxybutanoyl-CoA + ADP + phosphate
- Rhea 58896: 4-hydroxybutanoate + ATP + CoA = 4-hydroxybutanoyl-CoA + ADP + phosphate
- ModelSEED rxn46479: ATP + CoA + 4-Hydroxybutanoate = ADP + Phosphate + 4-Hydroxybutyryl-CoA
